Pathway figure: Core role of autophagy dysfunction in FECD pathogenesis
Paper: Autophagy in ocular diseases: from mechanisms to therapeutic potential. Qi Zhao, et al. Front Cell Dev Biol. 2026 Feb 24;14(NA). PMC12971983, F7
Candidate Homo sapiens genes, from OCR of the figure and alias matching: MFN2, PINK1, ATM, ATF4

Caption: Core role of autophagy dysfunction in FECD pathogenesis. This illustration depicts the key pathogenic pathways in FECD. Genetic factors and cellular senescence trigger endoplasmic reticulum stress and oxidative stress, leading to mitochondrial dysfunction. This, in turn, induces excessive mitophagy and a cellular energy crisis, ultimately resulting in corneal endothelial cell death via the activation of apoptotic pathways. The cumulative effects of these processes manifest as the hallmark features of FECD: Descemet’s membrane thickening, corneal edema, and vision loss (Kumar and Jurkunas, 2021)
